Automatic matches of the figure's words to Homo sapiens gene names (unchecked): TRAF6, IRF7, IRF3, MYD88, TLR8, TLR7, TBK1, TRAF3, TLR3, TLR4, HMGB1, NLRP3

Caption: SARS‐CoV‐2 activates innate immune pathways. SARS‐CoV‐2 infects permissible cells via the angiotensin‐converting enzyme 2 (ACE2) and is taken by in the endosome where the virus is recognized by Toll‐like receptors 7/9 triggering the myeloid differentiation primary response 88 (MyD88) pathway, or Toll‐like receptor (TLR)‐3 via the TIR‐domain‐containing adapter‐inducing interferon‐β (TRIF) pathway (a). Pathogen‐associated molecular patterns (PAMPS) and damage‐associated molecular patterns (DAMPS) are also recognized by TLR‐4 (b) or receptor for advanced glycation end (RAGE) (d) triggering high mobility group box 1 (HMGB1)‐induced damage and NOD pyrin domain‐containing 3 (NLRP3) inflammasome activation. During viral replication ORF3a and E proteins form viroporins that augment reactive oxygen species (ROS) production and inflammasome activation.
Paper: Innate immunity during SARS‐CoV‐2: evasion strategies and activation trigger hypoxia and vascular damage. S. Amor, et al. Clin Exp Immunol. 2020 Nov;202(2):193-209. PMC7537271, F3
Pathway figure: SARS‐CoV‐2 activates innate immune pathways
